A KEGG ortholog group

[Reactions catalysed]
IMP + Diphosphate <=> Hypoxanthine + 5-Phospho-alpha-D-ribose 1-diphosphate (R01132)
GMP + Diphosphate <=> Guanine + 5-Phospho-alpha-D-ribose 1-diphosphate (R01229)
Xanthosine 5'-phosphate + Diphosphate <=> Xanthine + 5-Phospho-alpha-D-ribose 1-diphosphate (R02142)
6-Mercaptopurine + 5-Phospho-alpha-D-ribose 1-diphosphate <=> 6-Thioinosine-5'-monophosphate + Diphosphate (R08237)
6-Methylmercaptopurine + 5-Phospho-alpha-D-ribose 1-diphosphate <=> 6-Methylthiopurine 5'-monophosphate ribonucleotide + Diphosphate (R08238)
Thioguanine + 5-Phospho-alpha-D-ribose 1-diphosphate <=> 6-Thioguanosine monophosphate + Diphosphate (R08245)

[Pathways]
Purine metabolism (map00230)
Drug metabolism - other enzymes (map00983)
Metabolic pathways (map01100)
Biosynthesis of secondary metabolites (map01110)
Nucleotide metabolism (map01232)

[Diseases]
Lesch-Nyhan syndrome (H00194)

[Functional classification]
Enzymes > 2. Transferases > 2.4  Glycosyltransferases > 2.4.2  Pentosyltransferases > 2.4.2.8  this ortholog

This ortholog is hypoxanthine phosphoribosyltransferase.
KEGG ortholog K00760
Symbol: hprT, hpt, HPRT1
EC: 2.4.2.8

[Genes in model organisms]
Homo sapiens (human): HPRT1
Mus musculus (house mouse): Hprt1
Caenorhabditis elegans (nematode): hprt-1
Arabidopsis thaliana (thale cress): HGPT
Escherichia coli K-12 MG1655: hpt
Bacillus subtilis subsp. subtilis 168: hprT
Rattus norvegicus (rat): Hprt1
Danio rerio (zebrafish): hprt1, hprt1l
Oryza sativa japonica (Japanese rice): 107276353
Mycobacterium tuberculosis H37Rv: hpt
Pseudomonas aeruginosa PAO1: PA4645

[Cross-references]
COG: COG0634
GO: 0004422 0052657

[References]
Guddat LW et al. Crystal structures of free, IMP-, and GMP-bound Escherichia coli hypoxanthine phosphoribosyltransferase. Protein Sci 11:1626-38 (2002) doi:10.1110/ps.0201002
